Proteasomal Pup-dependent pathway in Arthrobacter sp. (strain FB24)

Class: Protein degradation

Member: Proteasome-associated ATPase, gene arc (Arth_2173), UniProt A0JWY3
  Function: ATPase which is responsible for recognizing, binding, unfolding and translocation of pupylated proteins into the bacterial 20S proteasome core particle. May be essential for opening the gate of the 20S proteasome via an interaction with its C-terminus, thereby allowing substrate entry and access to the site of proteolysis. Thus, the C-termini of the proteasomal ATPase may function like a 'key in a lock' to induce gate opening and therefore regulate proteolysis.
  Evidence for the pathway: by sequence model
Member: Pup--protein ligase, gene pafA (Arth_2178), UniProt A0JWY8, EC 6.3.1.19
  ATP + [prokaryotic ubiquitin-like protein]-L-glutamate + [protein]-L-lysine = ADP + phosphate + N(6)-([prokaryotic ubiquitin-like protein]-gamma-L-glutamyl)-[protein]-L-lysine.
  Evidence for the pathway: by sequence model
Member: Proteasome subunit alpha, gene prcA (Arth_2177), UniProt A0JWY7
  Regulation: The formation of the proteasomal ATPase ARC-20S proteasome complex, likely via the docking of the C-termini of ARC into the intersubunit pockets in the alpha-rings, may trigger opening of the gate for substrate entry. Interconversion between the open-gate and close-gate conformations leads to a dynamic regulation of the 20S proteasome proteolysis activity.
  Location: Cytoplasm
  Function: Component of the proteasome core, a large protease complex with broad specificity involved in protein degradation.
  Evidence for the pathway: by sequence model
Member: Proteasome subunit beta, gene prcB (Arth_2176), UniProt A0JWY6, EC 3.4.25.1
  Cleavage of peptide bonds with very broad specificity.
  Regulation: The formation of the proteasomal ATPase ARC-20S proteasome complex, likely via the docking of the C-termini of ARC into the intersubunit pockets in the alpha-rings, may trigger opening of the gate for substrate entry. Interconversion between the open-gate and close-gate conformations leads to a dynamic regulation of the 20S proteasome proteolysis activity.
  Location: Cytoplasm
  Function: Component of the proteasome core, a large protease complex with broad specificity involved in protein degradation.
  Evidence for the pathway: by sequence model
Member: Prokaryotic ubiquitin-like protein Pup, gene pup (Arth_2175), UniProt A0JWY5
  Function: Protein modifier that is covalently attached to lysine residues of substrate proteins, thereby targeting them for proteasomal degradation. The tagging system is termed pupylation.
  Evidence for the pathway: by sequence model
